Activation, NRF2 leads to Activation, NR1H4
Key event relationship 532, AOP-Wiki
Upstream event: Activation, NRF2
Downstream event: Activation, NR1H4

Part of:
- NFE2L2/FXR activation leading to hepatic steatosis (AOP 61)